MNXR122909: reaction in the MetaNetX namespace

Reaction: a reduced flavin (MNXM728238) + O2 (MNXM735438) + thalianol (MNXM736999) = an oxidized flavin (MNXM729100) + 7beta-hydroxythalianol (MNXM819055) + H2O (WATER)
Not balanced or not checked.
EC numbers: 1.14.14

The same reaction in each source database:
- MetaCyc RXN-9631: thalianol + dioxygen + a reduced [NADPH-hemoprotein reductase] => 7beta-hydroxythalianol + an oxidized [NADPH-hemoprotein reductase] + H2O
